Ketoconazole
Chlorocebus aethiops, Comparative Toxicogenomics Database, MeSH D007654

Effects on cell and tissue processes:
- Ketoconazole results in decreased glycosphingolipid biosynthetic process, in Vero Cells (PMID 14662772)
- [Ketoconazole results in decreased glycosphingolipid biosynthetic process] which results in decreased abundance of globotriaosylceramide, in Vero Cells (PMID 14662772)
- [Ketoconazole results in decreased glycosphingolipid biosynthetic process] which results in decreased abundance of Glucosylceramides, in Vero Cells (PMID 14662772)
- [Ketoconazole results in decreased glycosphingolipid biosynthetic process] which results in decreased abundance of Lactosylceramides, in Vero Cells (PMID 14662772)
- Ketoconazole inhibits the reaction [Shiga Toxin 1 results in increased positive regulation of cell death], in Vero Cells (PMID 14662772)
